Organism: Bos taurus
Type: enzyme
General function: Involved in calcium ion binding

## Associated metabolites
Calcium

Protein: RASEF protein (gene RASEF, UniProt A7Z031, BMDBP02773)